ZFP36L1 (ZFP36 like 1 zinc finger CCCH-type)
Homo sapiens, PhosphoSitePlus regulatory sites

Protein type: Transcription factor
UniProt: Q07352

Modified sites with a known effect (4):
- S54 phosphorylation: GGFPRRHsVTLPSSK | domain Tis11B_N | function: activity, induced; protein stabilization; molecular association, regulation | process: cell growth, inhibited; transcription, altered | protein binding: 14-3-3 beta (induced) | note: inhibits BRF1-dependent AMD ( ARE-mediated mRNA decay); senescence-associated secretory phenotype (SASP) | PMID 18326031; 26280535; 27708140
- S92 phosphorylation: RFRDRSFsEGGERLL | domain Tis11B_N | function: protein stabilization; molecular association, regulation; intracellular localization | process: cell growth, inhibited; transcription, altered; RNA stability, altered | protein binding: 14-3-3 beta (induced) | note: for its physiological effect phosphorylation of this site cooperates with phosphorylation of S90 and S203; inhibits BRF1-dependent AMD ( ARE-mediated mRNA decay); senescence-associated secretory phenotype (SASP) | PMID 15538381; 17030608; 18326031; 26280535
- S203 phosphorylation: PRLQHSFsFAGFPSA | function: protein stabilization; molecular association, regulation | process: cell growth, inhibited; transcription, altered; RNA stability, altered | protein binding: 14-3-3 beta (induced) | note: inhibits BRF1-dependent AMD ( ARE-mediated mRNA decay); for its physiological effect phosphorylation of this site cooperates with phosphorylation of S90 and S92; senescence-associated secretory phenotype (SASP) | PMID 17030608; 18326031; 26280535
- S334 phosphorylation: LPIFSRLsISDD___ | function: activity, induced; protein stabilization | process: cell cycle regulation; carcinogenesis, inhibited; cell growth, inhibited; cell motility, inhibited; RNA stability, inhibited; transcription, inhibited; cell adhesion, inhibited | protein binding: DCP1A (induced) | note: R9-ZnC S334D (aka BRF1) decreases pro-angiogenic and pro-in?ammatory cytokines, as well as EMT marker; enhances VEGF mRNA decay | PMID 27708140; 30914800
